Decreased, Plasma sodium concentrations
Key event 2237, AOP-Wiki

Level of organisation: Tissue
Component: process decreased circulating sodium level (MP:0005634), object blood plasma (UBERON:0001969), action decreased
Upstream events: Decreased, Sodium uptake in gills
Downstream events: Decreased, blood plasma volume
Taxa (evidence): Animals (high)
Life stages: All life stages (high)
Sex: Unspecific (high)

Part of:
- Decreased Sodium/Potassium ATPase activity leads to Heart failure (AOP 539, as key event)

How it works:
Plasma sodium concentrations represent the net balance of sodium intake and excretion from the body, as well as from influx and sodium efflux between the plasma and surrounding tissue. There is an established relationship between fluid volume and ion concentration because without regulation water molecules move from high water concentration (low solute concentration) to low water concentration (high solute concentration) via osmosis. Therefore, regulation of body fluid and ions depends on the surrounding environment, with terrestrial animals equipped to retain water and sodium ions because of the threat of desiccation, freshwater animals hypertonic (higher ion concentration) than the aquatic environment and needing to retain sodium while excreting excess water, and saltwater animals hypotonic (lower ion concentration) than the aquatic environment and needing to retain water and excrete excess sodium (Takei 2000). Sodium uptake across membranes can occur via passive or active transport (Neverisky and Abbott 2015). In facilitated diffusion, sodium molecules move from high concentration to low concentration across a membrane pore. Active transport uses cellular energy (ex. adenosine triphosphate) to move sodium across membranes against its electrochemical gradient (ex. sodium-potassium pump). Decreased plasma sodium concentrations are caused by decreasing sodium intake, increased sodium excretion, or increased fluid volume.

How it is measured or detected:
Sodium concentrations in plasma can be measured via ion chromatography, spectrophotometry, or enzyme assays (Buzanovskii 2016).

Taxonomic applicability:
Life Stage: Applies to all life stages; not specific to any life stage.
Sex: Applies to both males and females; not sex-specific.
Taxonomic: Present broadly in animals that have plasma as sodium is an essential nutrient and key determinant of osmolality.

References:
Buzanovskii, V.A. 2016. Ion chromatography, spectrophotometry, titrimetry, and gravimetry measurements of sodium concentration in the blood. Measurement Techniques 59(6): 678-683.
Neverisky, D.L. and Abbott, G.W. 2015. Ion channel-transporter interactions. Critical Reviews in Biochemistry and Molecular Biology 51(4): 257–267.
Takei, Y. 2000. Comparative physiology of body fluid regulation in vertebrates with special reference to thirst regulation. Japanese Journal of Physiology 50: 171-186.
NOTE: Italics indicate edits from John Frisch September 2024